PRKDC (protein kinase, DNA-activated, catalytic subunit)
Homo sapiens, PhosphoSitePlus regulatory sites

Protein type: DNA repair, damage; EC 2.7.11.1; KINASE; Kinase, protein; Nucleolus; Protein kinase, Ser/Thr (non-receptor); Protein kinase, atypical
UniProt: P78527

Modified sites with a known effect (23):
- K525 cro: KWKVPTYkDYVDLFR | function: molecular association, regulation; intracellular localization; enzymatic activity, induced | process: DNA repair, induced | protein binding: Ku80 (induced) | other binding: DNA (induced) | PMID 38575732
- S2023 phosphorylation: NGDSDGPsYMSSLSY | domain DNAPKcs_CC3 | function: molecular association, regulation | process: DNA repair, inhibited | other binding: DNA (induced) | note: induces c-NHEJ, restricts end processing | PMID 24687855
- S2029 phosphorylation: PSYMSSLsYLADSTL | domain DNAPKcs_CC3 | function: molecular association, regulation | process: DNA repair, inhibited | other binding: DNA (induced) | note: induces c-NHEJ, restricts end processing | PMID 24687855
- S2041 phosphorylation: STLSEEMsQFDFSTG | domain DNAPKcs_CC3 | function: molecular association, regulation | process: DNA repair, inhibited | other binding: DNA (induced) | note: induces c-NHEJ, restricts end processing | PMID 24687855
- S2053 phosphorylation: STGVQSYsYSSQDPR | domain DNAPKcs_CC3 | function: molecular association, regulation | process: DNA repair, inhibited | other binding: DNA (induced) | note: induces c-NHEJ, restricts end processing | PMID 24687855
- S2056 phosphorylation: VQSYSYSsQDPRPAT | domain DNAPKcs_CC3 | function: activity, induced; molecular association, regulation; intracellular localization; phosphorylation; enzymatic activity, induced | process: cell cycle regulation; carcinogenesis, induced; carcinogenesis, inhibited; cell growth, inhibited; signaling pathway regulation; DNA repair, induced; chromatin organization, altered; apoptosis, inhibited; DNA repair, inhibited; cell growth, altered | protein binding: EphA2 (induced) | other binding: DNA (induced) | PMID 17189255; 19071136; 21653549; 24687855; 24844881; 25818648; 26603896; 31679687; 31980741; 32085396; 33671073; 33879618; 35740300; 35798878; 35972384; 36183837; 36755959
- T2609 phosphorylation: LTPMFVEtQASQGTL | domain DNAPKcs_CC5 | function: molecular association, regulation; intracellular localization; protein conformation; enzymatic activity, induced | process: cell cycle regulation; carcinogenesis, induced; DNA repair, induced; chromatin organization, altered; DNA repair, altered; cell growth, altered | protein binding: SLC25A5 (disrupted); DCLRE1B (induced) | other binding: DNA (disrupted) | PMID 12231622; 17189255; 18037521; 19244120; 20406977; 24687855; 24844881; 31980741; 32868446; 34249431; 35974014; 36727301; 38407308
- S2612 phosphorylation: MFVETQAsQGTLQTR | domain DNAPKcs_CC5 | function: molecular association, regulation; protein conformation | process: DNA repair, induced; chromatin organization, altered; cell growth, altered | other binding: DNA (disrupted) | note: increases survival in ionizing radiation and repairing double strand DNA breaks; cell survival induced, induces removal of cisplatin adducts from DNA, induces end processing | PMID 17189255; 24687855
- T2620 phosphorylation: QGTLQTRtQEGSLSA | domain DNAPKcs_CC5 | function: molecular association, regulation; protein conformation | process: DNA repair, induced | other binding: DNA (disrupted) | note: cell survival induced, induces removal of cisplatin adducts from DNA, induces end processing | PMID 24687855
- S2624 phosphorylation: QTRTQEGsLSARWPV | domain DNAPKcs_CC5 | function: molecular association, regulation; protein conformation | process: DNA repair, induced | other binding: DNA (disrupted) | note: cell survival induced, induces removal of cisplatin adducts from DNA, induces end processing | PMID 24687855
- T2638 phosphorylation: VAGQIRAtQQQHDFT | domain DNAPKcs_CC5 | function: molecular association, regulation; protein conformation | process: DNA repair, induced; chromatin organization, altered; cell growth, altered | other binding: DNA (disrupted) | note: increases survival in ionizing radiation and repairing double strand DNA breaks; cell survival induced, induces removal of cisplatin adducts from DNA, induces end processing | PMID 17189255; 24687855
- T2647 phosphorylation: QQHDFTLtQTADGRS | domain DNAPKcs_CC5 | function: molecular association, regulation; protein conformation; phosphorylation | process: DNA repair, induced; chromatin organization, altered; cell growth, altered | protein binding: SLC25A5 (disrupted) | other binding: DNA (disrupted) | note: increases survival in ionizing radiation and repairing double strand DNA breaks; cell survival induced, induces removal of cisplatin adducts from DNA, induces end processing; phosphorylates Artemis | PMID 17189255; 22592045; 24687855; 36727301
- S2655 phosphorylation: QTADGRSsFDWLTGS | domain DNAPKcs_CC5 | process: DNA repair, inhibited | note: cell survival inhibited | PMID 24687855
- T2671 phosphorylation: TDPLVDHtSPSSDSL | domain DNAPKcs_CC5 | process: DNA repair, inhibited | note: cell survival inhibited | PMID 24687855
- S2672 phosphorylation: DPLVDHTsPSSDSLL | domain DNAPKcs_CC5 | process: DNA repair, inhibited | note: cell survival inhibited | PMID 24687855
- S2674 phosphorylation: LVDHTSPsSDSLLFA | domain DNAPKcs_CC5 | process: DNA repair, inhibited | note: cell survival inhibited | PMID 24687855
- S2675 phosphorylation: VDHTSPSsDSLLFAH | domain DNAPKcs_CC5 | process: DNA repair, inhibited | note: cell survival inhibited | PMID 24687855
- S2677 phosphorylation: HTSPSSDsLLFAHKR | domain DNAPKcs_CC5 | process: DNA repair, inhibited | note: cell survival inhibited | PMID 24687855
- S3205 phosphorylation: TPLPEDNsMNVDQDG | domain FAT | function: intracellular localization | process: cell cycle regulation; DNA repair, induced | PMID 24844881; 32674014
- K3241 acetylation: CKFSMKMkMIDSARK | domain FAT | process: DNA repair, induced | note: regulates genomic stability and radiosensitivity of cells | PMID 27297111
- K3260 acetylation: SLAMKLLkELHKESK | domain FAT | process: DNA repair, induced | note: regulates genomic stability and radiosensitivity of cells | PMID 27297111
- T3950 phosphorylation: GHAFGSAtQFLPVPE | domain PI3_PI4_kinase | function: intracellular localization; enzymatic activity, inhibited | process: cell cycle regulation | PMID 17158925; 24844881
- T4102 phosphorylation: ESGLSEEtQVKCLMD | function: molecular association, regulation; phosphorylation; enzymatic activity, induced | process: DNA repair, induced | protein binding: Ku80 (induced); Ku70 (induced) | other binding: DNA (disrupted) | note: induces H2AX and TIF1B phosphorylation | PMID 37309889
